# Pyrrole-2-carbonyl-[pcp] + Acyl-carrier protein <=> Pyrrolyl-2-carboxyl-S-[acyl-carrier protein] + Peptidyl-carrier protein
KEGG reaction R11665

Equation:
Pyrrole-2-carbonyl-[pcp] + Acyl-carrier protein <=> Pyrrolyl-2-carboxyl-S-[acyl-carrier protein] + Peptidyl-carrier protein

Compounds:
- Acyl-carrier protein (C00229, HSR)
- Pyrrole-2-carbonyl-[pcp] (C12483, C5H4NOSR)
- Peptidyl-carrier protein (C21097, HSR)
- Pyrrolyl-2-carboxyl-S-[acyl-carrier protein] (C21567, C5H4NOSR)

Pathways:
- Prodigiosin biosynthesis (map00333)
- Metabolic pathways (map01100)
- Biosynthesis of secondary metabolites (map01110)

Modules:
- Prodigiosin biosynthesis, L-proline => prodigiosin (M00837)
- Undecylprodigiosin biosynthesis, L-proline => undecylprodigiosin (M00838)

Enzymes:
- (EC 2.3.1.-)

Orthologs:
- beta-ketoacyl ACP synthase (pigJ, redX, K21783)

References:
- Williamson NR et al. Biosynthesis of the red antibiotic, prodigiosin, in Serratia: identification of a novel 2-methyl-3-n-amyl-pyrrole (MAP) assembly pathway, definition of the terminal condensing enzyme, and implications for undecylprodigiosin biosynthesis in Streptomyces. Mol Microbiol 56:971-89 (2005) PMID:15853884
